MNXR145744: mycothiol reductase (nadp dependent)

Reaction: Mycothiol (oxidized - dimer) + NADPH = NADP(+) + 2 mycothiol (reduced)
Not balanced or not checked.
Compounds:
- Mycothiol (oxidized - dimer) (MNXM12305; biggM:mssg)
- NADPH (MNXM738702; chebi:57783), C21H26N7O17P3, charge -4, SMILES NC(=O)C1=CN([C@@H]2O[C@H](COP(=O)([O-])OP(=O)([O-])OC[C@H]3O[C@@H](N4C=NC5=C4N=CN=C5N)[C@H](OP(=O)([O-])[O-])[C@@H]3O)[C@@H](O)[C@H]2O)C=CC1
- NADP(+) (MNXM5; chebi:58349), C21H25N7O17P3, charge -3, SMILES NC(=O)C1=CC=C[N+]([C@@H]2O[C@H](COP(=O)([O-])OP(=O)([O-])OC[C@H]3O[C@@H](N4C=NC5=C4N=CN=C5N)[C@H](OP(=O)([O-])[O-])[C@@H]3O)[C@@H](O)[C@H]2O)=C1
- mycothiol (reduced) (MNXM726901; seedM:cpd15996)

The same reaction in each source database:
- ModelSEED rxn10814 (mycothiol reductase (nadp dependent); MYCTR): NADP + 2 mycothiol (reduced) = NADPH + H+ + mycothiol (oxidized - dimer)
